Novel ER Stress Mediator TMTC3 Promotes Squamous Cell Carcinoma Progression by Activating GRP78/PERK Signaling Pathway
A Novel ER Stress Mediator TMTC3 Promotes Squamous Cell Carcinoma Progression by Activating GRP78/PERK Signaling Pathway. Hongyu Yuan, et al. Int J Biol Sci. 2022;18(13):4853-4868. PMC9379397, F8

Model of TMTC3 regulating SCCs metastasis via the PERK/ATF4/ILEI axis.

Candidate Homo sapiens genes, from OCR of the figure and alias matching: HSPA5, TMTC3, EIF2AK3, ATF4, FAM3C, ITK, SLC22A3
